# Syt4, synaptotagmin IV (Rattus norvegicus)

Lipid-related gene in the LIPID MAPS Proteome Database (LMP012701). Gene ID 64440. UniProt P50232.

Alternate names: synaptotagmin-4; sytIV; synaptotagmin 4;
Map Location: 18p12
Summary: may play a role in synaptic vesicle transport; may be involved in synaptic changes in response to seizure activity [RGD, Feb 2006]
Cofactor: Name=Ca(2+); Xref=ChEBI:CHEBI:29108; Evidence= ; Note=Binds 3 Ca(2+) ions per subunit. The ions are bound to the C2 domains. ;
Function: May be involved in Ca(2+)-dependent exocytosis of secretory vesicles through Ca(2+) and phospholipid binding to the C2 domain or may serve as Ca(2+) sensors in the process of vesicular trafficking and exocytosis.
Similarity: Belongs to the synaptotagmin family
Similarity: Contains 2 C2 domains. {ECO:0000255 PROSITE- ProRule:PRU00041}.
Subcellular Location: Cytoplasmic vesicle, secretory vesicle, synaptic vesicle membrane; Single-pass membrane protein.
GO function: clathrin binding (IDA); metal ion binding (IEA); phosphatidylserine binding (IDA); SNARE binding (IDA); transporter activity (IEA)
GO process: calcium ion-dependent exocytosis (NAS); negative regulation of calcium ion-dependent exocytosis (IDA); negative regulation of vesicle fusion (IDA); neurotransmitter secretion (NAS)
GO component: cell junction (IEA); dense core granule (IDA); integral component of membrane (IEA); neuron projection (IEA); perinuclear region of cytoplasm (IEA); synaptic vesicle (NAS)
Domains: C2 domain; SYT4; Synaptotagmin